Data on one enzyme class from the literature (BRENDA) (part 5 of 9)

Chowdhury, M.A.; Abdellatif, K.R.; Dong, Y.; Das, D.; Suresh, M.R.; Knaus, E.E. Synthesis of celecoxib analogues possessing a N-difluoromethyl-1,2-dihydropyrid-2-one 5-lipoxygenase pharmacophore: biological evaluation as dual inhibitors of cyclooxygenases and 5-lipoxygenase with anti-inflammatory activity (2009), J. Med. Chem., 52, 1525-1529.
Organisms: Solanum tuberosum
Inhibitors (-): 1-(4-aminosulfonylphenyl)-5-(2-chloropyridin-4-yl)-3-trifluoromethyl-1H-pyrazole; 1-(4-aminosulfonylphenyl)-5-[4-(1-difluoromethyl-1,2-dihydropyrid-2-one)]-3-trifluoromethyl-1H-pyrazole; 1-(4-methanesulfonylphenyl)-5-(2-chloropyridin-4-yl)-3-trifluoromethyl-1H-pyrazole; 1-(4-methanesulfonylphenyl)-5-[4-(1-difluoromethyl-1,2-dihydropyrid-2-one)]-3-trifluoromethyl-1H-pyrazole; caffeic acid; class of 1-(4-methanesulfonylphenyl and 4-aminosulfonylphenyl)-5-[4-(1-difluoromethyl-1,2-dihydropyrid-2-one)]-3-trifluoromethyl-1H-pyrazoles as potent dual 5-LOX and COX-1/COX-2 isozyme inhibitors of inflammation
IC50: 0.00039 mM for 1-(4-aminosulfonylphenyl)-5-(2-chloropyridin-4-yl)-3-trifluoromethyl-1H-pyrazole; 0.00047 mM for 1-(4-methanesulfonylphenyl)-5-(2-chloropyridin-4-yl)-3-trifluoromethyl-1H-pyrazole; 0.004 mM for caffeic acid; 0.0044 mM for 1-(4-methanesulfonylphenyl)-5-[4-(1-difluoromethyl-1,2-dihydropyrid-2-one)]-3-trifluoromethyl-1H-pyrazole; 0.005 mM for 1-(4-aminosulfonylphenyl)-5-[4-(1-difluoromethyl-1,2-dihydropyrid-2-one)]-3-trifluoromethyl-1H-pyrazole

Karg, E.M.; Luderer, S.; Pergola, C.; Buehring, U.; Rossi, A.; Northoff, H.; Sautebin, L.; Troschuetz, R.; Werz, O. Structural optimization and biological evaluation of 2-substituted 5-hydroxyindole-3-carboxylates as potent inhibitors of human 5-lipoxygenase (2009), J. Med. Chem., 52, 3474-3483.
Organisms: Homo sapiens, Rattus norvegicus
Substrates and products: arachidonate + O2 -> (6E,8Z,11Z,14Z)-(5S)-5-hydroperoxyicosa-6,8,11,14-tetraenoate [Homo sapiens]
Metals and ions: Ca2+ (stimulation with calcium ionophore) [Homo sapiens]
Inhibitors (-): benzyl 2-(3-chlorobenzyl)-5-hydroxy-1H-benzo[g]indole-3-carboxylate [Homo sapiens]; benzyl 2-(4-chlorobenzyl)-5-hydroxy-1H-benzo[g]indole-3-carboxylate [Homo sapiens]; ethyl 1-benzyl-2-(4-chlorobenzyl)-5-hydroxy-1H-benzo[g]indole-3-carboxylate [Homo sapiens]; ethyl 2-(2-chlorobenzyl)-5-hydroxy-1H-benzo[g]indole-3-carboxylate [Homo sapiens]; ethyl 2-(2-chlorobenzyl)-5-hydroxy-1H-indole-3-carboxylate [Homo sapiens]; ethyl 2-(3-bromobenzyl)-5-hydroxy-1H-benzo[g]indole-3-carboxylate [Homo sapiens]; ethyl 2-(3-chlorobenzyl)-5-hydroxy-1H-benzo[g]indole-3-carboxylate [Homo sapiens]; ethyl 2-(3-chlorobenzyl)-5-hydroxy-1H-benzo[g]indole-3-carboxylate (prevents leukotriene B4 production in pleural exudates of carrageenan-treated rats, associated with reduced severity of pleurisy. Significantly reduces the inflammatory reaction measured as exudate volume (77%), inflammatory cell numbers (40%), and leukotriene B4 levels (49%) in the pleural exudates) [Rattus norvegicus]; ethyl 2-(3-chlorobenzyl)-5-hydroxy-1H-indole-3-carboxylate [Homo sapiens]; ethyl 2-(3-chlorobenzyl)-5-hydroxy-1H-pyrrolo[2,3-f]quinoline-3-carboxylate [Homo sapiens]; ethyl 2-(3-chlorobenzyl)-5-hydroxy-6-phenyl-1H-indole-3-carboxylate [Homo sapiens]; ethyl 2-(3-chlorobenzyl)-5-methoxy-1-methyl-1H-benzo[g]-indole-3-carboxylate [Homo sapiens]; ethyl 2-(3-chlorobenzyl)-5-phenyl-1H-benzo[g]indole-3-carboxylate [Homo sapiens]; ethyl 2-(3-chlorobenzyl)-7,8-dimethoxy-5-hydroxy-1H-benzo[g]indole-3-carboxylate [Homo sapiens]; ethyl 2-(3-chlorophenyl)-5-hydroxy-1H-benzo[g]indole-3-carboxylate [Homo sapiens]; ethyl 2-(3-chlorophenyl)-5-hydroxy-1H-indole-3-carboxylate [Homo sapiens]; ethyl 2-(3-fluorobenzyl)-5-hydroxy-1H-benzo[g]indole-3-carboxylate [Homo sapiens]; ethyl 2-(3-methoxybenzyl)-5-hydroxy-1H-benzo[g]indole-3-carboxylate [Homo sapiens]; ethyl 2-(4-bromobenzyl)-5-hydroxy-1H-benzo[g]indole-3-carboxylate [Homo sapiens]; ethyl 2-(4-chlorobenzyl)-5-hydroxy-1H-benzo[g]indole-3-carboxylate [Homo sapiens]; ethyl 2-(4-chlorobenzyl)-5-hydroxy-1H-indole-3-carboxylate [Homo sapiens]; ethyl 2-(4-chlorophenyl)-5-hydroxy-1H-benzo[g]indole-3-carboxylate [Homo sapiens]; ethyl 2-(4-chlorophenyl)-5-hydroxy-1H-indole-3-carboxylate [Homo sapiens]; ethyl 2-(4-fluorobenzyl)-5-hydroxy-1H-benzo[g]indole-3-carboxylate [Homo sapiens]; ethyl 2-(4-methoxybenzyl)-5-hydroxy-1H-benzo[g]indole-3-carboxylate [Homo sapiens]; ethyl 2-(4-trifluoromethylbenzyl)-5-hydroxy-1H-benzo[g]indole-3-carboxylate [Homo sapiens]; ethyl 2-[(3-chlorophenyl)-amino]-5-hydroxy-1H-indole-3-carboxylate [Homo sapiens]; ethyl 2-[2-(3-chlorophenyl)ethyl]-5-hydroxy-1H-benzo[g]indole-3-carboxylate [Homo sapiens]; ethyl 2-[2-(3-chlorophenyl)ethyl]-5-hydroxy-1H-indole-3-carboxylate [Homo sapiens]; ethyl 2-[2-(4-chlorophenyl)ethyl]-5-hydroxy-1H-benzo[g]indole-3-carboxylate [Homo sapiens]; ethyl 2-[2-(4-chlorophenyl)ethyl]-5-hydroxy-1H-indole-3-carboxylate [Homo sapiens]; ethyl 5-benzoyloxy-2-(3-chlorobenzyl)-1H-benzo[g]indole-3-carboxylate [Homo sapiens]; ethyl 5-hydroxy-2-phenylethyl-1H-indole-3-carboxylate [Homo sapiens]; ethyl 5-hydroxy-2-phenylpropyl-1H-benzo[g]indole-3-carboxylate [Homo sapiens]; ethyl 6-biphenyl-4-yl-(3-chlorobenzyl)-5-hydroxy-1H-indole-3-carboxylate [Homo sapiens]; methyl 2-(allylamino)-1H-indole-3-carboxylate [Homo sapiens]; methyl 2-(benzylamino)-1H-indole-3-carboxylate [Homo sapiens]; methyl 2-(diallylamino)-1H-indole-3-carboxylate [Homo sapiens]; methyl 2-[(2-chlorophenyl)amino]-1H-indole-3-carboxylate [Homo sapiens]; methyl 2-[(3-bromophenyl)amino]-1H-indole-3-carboxylate [Homo sapiens]; methyl 2-[(3-chlorophenyl)amino]-1H-indole-3-carboxylate [Homo sapiens]; methyl 2-[(3-chlorophenyl)amino]-5-chloro-1H-indole-3-carboxylate [Homo sapiens]; methyl 2-[(3-fluorophenyl)amino]-1H-indole-3-carboxylate [Homo sapiens]; methyl 2-[(4-chlorophenyl)amino]-1H-indole-3-carboxylate [Homo sapiens]; N-(3-phenoxycinnamyl)-acetohydroxamic acid [Homo sapiens]; zileuton [Homo sapiens]; zileuton (reduces exudate formation (77%), cell infiltration (41%), and leukotriene B4 exudate levels (66%)) [Rattus norvegicus]
IC50: 0.000031 mM for ethyl 2-[2-(3-chlorophenyl)ethyl]-5-hydroxy-1H-benzo[g]indole-3-carboxylate (recombinant 5-lipoxygenase) [Homo sapiens]; 0.000038 mM for N-(3-phenoxycinnamyl)-acetohydroxamic acid (recombinant 5-lipoxygenase) [Homo sapiens]; 0.000045 mM for ethyl 2-(3-chlorophenyl)-5-hydroxy-1H-benzo[g]indole-3-carboxylate (recombinant 5-lipoxygenase) [Homo sapiens]; 0.000049 mM for ethyl 2-[2-(4-chlorophenyl)ethyl]-5-hydroxy-1H-benzo[g]indole-3-carboxylate (recombinant 5-lipoxygenase) [Homo sapiens]; 0.000067 mM for ethyl 2-(4-chlorophenyl)-5-hydroxy-1H-benzo[g]indole-3-carboxylate (recombinant 5-lipoxygenase) [Homo sapiens]; 0.000084 mM for ethyl 2-(4-chlorobenzyl)-5-hydroxy-1H-benzo[g]indole-3-carboxylate (recombinant 5-lipoxygenase) [Homo sapiens]; 0.000086 mM for ethyl 2-(3-chlorobenzyl)-5-hydroxy-1H-benzo[g]indole-3-carboxylate (recombinant 5-lipoxygenase) [Homo sapiens]; 0.000095 mM for ethyl 2-(4-bromobenzyl)-5-hydroxy-1H-benzo[g]indole-3-carboxylate (recombinant 5-lipoxygenase) [Homo sapiens]; 0.000096 mM for ethyl 2-(4-fluorobenzyl)-5-hydroxy-1H-benzo[g]indole-3-carboxylate (recombinant 5-lipoxygenase) [Homo sapiens]; 0.000097 mM for ethyl 2-(2-chlorobenzyl)-5-hydroxy-1H-benzo[g]indole-3-carboxylate (recombinant 5-lipoxygenase) [Homo sapiens]; 0.00013 mM for ethyl 2-(3-methoxybenzyl)-5-hydroxy-1H-benzo[g]indole-3-carboxylate (recombinant 5-lipoxygenase) [Homo sapiens]; 0.00013 mM for ethyl 5-hydroxy-2-phenylpropyl-1H-benzo[g]indole-3-carboxylate (recombinant 5-lipoxygenase) [Homo sapiens]; 0.00013 mM for benzyl 2-(3-chlorobenzyl)-5-hydroxy-1H-benzo[g]indole-3-carboxylate (recombinant 5-lipoxygenase) [Homo sapiens]; 0.00014 mM for ethyl 2-(3-fluorobenzyl)-5-hydroxy-1H-benzo[g]indole-3-carboxylate (recombinant 5-lipoxygenase) [Homo sapiens]; 0.00015 mM for ethyl 2-(3-bromobenzyl)-5-hydroxy-1H-benzo[g]indole-3-carboxylate (recombinant 5-lipoxygenase) [Homo sapiens]; 0.00015 mM for ethyl 2-(4-methoxybenzyl)-5-hydroxy-1H-benzo[g]indole-3-carboxylate (recombinant 5-lipoxygenase) [Homo sapiens]; 0.00016 mM for N-(3-phenoxycinnamyl)-acetohydroxamic acid (5-lipoxygenase inhibited in neutrophils) [Homo sapiens]; 0.00017 mM for benzyl 2-(4-chlorobenzyl)-5-hydroxy-1H-benzo[g]indole-3-carboxylate (recombinant 5-lipoxygenase) [Homo sapiens]; 0.00023 mM for ethyl 2-(3-chlorobenzyl)-5-hydroxy-1H-benzo[g]indole-3-carboxylate (5-lipoxygenase inhibited in neutrophils) [Homo sapiens]; 0.00025 mM for ethyl 2-(4-trifluoromethylbenzyl)-5-hydroxy-1H-benzo[g]indole-3-carboxylate (recombinant 5-lipoxygenase) [Homo sapiens]; 0.0003 mM for ethyl 2-[(3-chlorophenyl)-amino]-5-hydroxy-1H-indole-3-carboxylate (recombinant 5-lipoxygenase) [Homo sapiens]; 0.00032 mM for ethyl 2-(4-chlorophenyl)-5-hydroxy-1H-benzo[g]indole-3-carboxylate (5-lipoxygenase inhibited in neutrophils) [Homo sapiens]; 0.00033 mM for ethyl 6-biphenyl-4-yl-(3-chlorobenzyl)-5-hydroxy-1H-indole-3-carboxylate (recombinant 5-lipoxygenase) [Homo sapiens]; 0.00034 mM for ethyl 2-(3-fluorobenzyl)-5-hydroxy-1H-benzo[g]indole-3-carboxylate (5-lipoxygenase inhibited in neutrophils) [Homo sapiens]; 0.00035 mM for benzyl 2-(3-chlorobenzyl)-5-hydroxy-1H-benzo[g]indole-3-carboxylate (5-lipoxygenase inhibited in neutrophils) [Homo sapiens]; 0.00044 mM for ethyl 5-hydroxy-2-phenylpropyl-1H-benzo[g]indole-3-carboxylate (5-lipoxygenase inhibited in neutrophils) [Homo sapiens]; 0.00045 mM for ethyl 2-(3-bromobenzyl)-5-hydroxy-1H-benzo[g]indole-3-carboxylate (5-lipoxygenase inhibited in neutrophils) [Homo sapiens]; 0.00048 mM for benzyl 2-(4-chlorobenzyl)-5-hydroxy-1H-benzo[g]indole-3-carboxylate (5-lipoxygenase inhibited in neutrophils) [Homo sapiens]; 0.00049 mM for ethyl 2-[2-(3-chlorophenyl)ethyl]-5-hydroxy-1H-benzo[g]indole-3-carboxylate (5-lipoxygenase inhibited in neutrophils) [Homo sapiens]; 0.0005 mM for ethyl 2-(4-fluorobenzyl)-5-hydroxy-1H-benzo[g]indole-3-carboxylate (5-lipoxygenase inhibited in neutrophils) [Homo sapiens]; 0.00052 mM for ethyl 2-(3-methoxybenzyl)-5-hydroxy-1H-benzo[g]indole-3-carboxylate (5-lipoxygenase inhibited in neutrophils) [Homo sapiens]
IC50: 0.00052 mM for ethyl 2-(3-chlorophenyl)-5-hydroxy-1H-benzo[g]indole-3-carboxylate (5-lipoxygenase inhibited in neutrophils) [Homo sapiens]; 0.00058 mM for ethyl 2-(3-chlorobenzyl)-5-hydroxy-1H-pyrrolo[2,3-f]quinoline-3-carboxylate (recombinant 5-lipoxygenase) [Homo sapiens]; 0.0006 mM for ethyl 2-(4-bromobenzyl)-5-hydroxy-1H-benzo[g]indole-3-carboxylate (5-lipoxygenase inhibited in neutrophils) [Homo sapiens]; 0.00065 mM for ethyl 2-(4-methoxybenzyl)-5-hydroxy-1H-benzo[g]indole-3-carboxylate (5-lipoxygenase inhibited in neutrophils) [Homo sapiens]; 0.00065 mM for ethyl 1-benzyl-2-(4-chlorobenzyl)-5-hydroxy-1H-benzo[g]indole-3-carboxylate (recombinant 5-lipoxygenase) [Homo sapiens]; 0.0007 mM for ethyl 2-(4-chlorobenzyl)-5-hydroxy-1H-indole-3-carboxylate (5-lipoxygenase inhibited in neutrophils) [Homo sapiens]; 0.0007 mM for ethyl 2-[2-(4-chlorophenyl)ethyl]-5-hydroxy-1H-indole-3-carboxylate (recombinant 5-lipoxygenase) [Homo sapiens]; 0.0008 mM for zileuton (recombinant 5-lipoxygenase) [Homo sapiens]; 0.0009 mM for zileuton (5-lipoxygenase inhibited in neutrophils) [Homo sapiens]; 0.0012 mM for ethyl 2-(2-chlorobenzyl)-5-hydroxy-1H-benzo[g]indole-3-carboxylate (5-lipoxygenase inhibited in neutrophils) [Homo sapiens]; 0.0012 mM for ethyl 2-(4-chlorobenzyl)-5-hydroxy-1H-benzo[g]indole-3-carboxylate (5-lipoxygenase inhibited in neutrophils) [Homo sapiens]; 0.0012 mM for ethyl 2-(4-chlorobenzyl)-5-hydroxy-1H-indole-3-carboxylate (recombinant 5-lipoxygenase) [Homo sapiens]; 0.0012 mM for ethyl 2-(3-chlorobenzyl)-5-hydroxy-6-phenyl-1H-indole-3-carboxylate (recombinant 5-lipoxygenase) [Homo sapiens]; 0.0016 mM for ethyl 2-(2-chlorobenzyl)-5-hydroxy-1H-indole-3-carboxylate (recombinant 5-lipoxygenase) [Homo sapiens]; 0.0017 mM for ethyl 2-(3-chlorobenzyl)-5-hydroxy-1H-indole-3-carboxylate (5-lipoxygenase inhibited in neutrophils) [Homo sapiens]; 0.0017 mM for ethyl 2-(2-chlorobenzyl)-5-hydroxy-1H-indole-3-carboxylate (5-lipoxygenase inhibited in neutrophils) [Homo sapiens]; 0.0017 mM for ethyl 2-(4-trifluoromethylbenzyl)-5-hydroxy-1H-benzo[g]indole-3-carboxylate (5-lipoxygenase inhibited in neutrophils) [Homo sapiens]; 0.0017 mM for ethyl 2-[2-(3-chlorophenyl)ethyl]-5-hydroxy-1H-indole-3-carboxylate (recombinant 5-lipoxygenase) [Homo sapiens]; 0.0018 mM for ethyl 1-benzyl-2-(4-chlorobenzyl)-5-hydroxy-1H-benzo[g]indole-3-carboxylate (5-lipoxygenase inhibited in neutrophils) [Homo sapiens]; 0.002 mM for ethyl 2-(4-chlorophenyl)-5-hydroxy-1H-indole-3-carboxylate (5-lipoxygenase inhibited in neutrophils) [Homo sapiens]; 0.002 mM for ethyl 2-(3-chlorobenzyl)-5-hydroxy-1H-indole-3-carboxylate (recombinant 5-lipoxygenase) [Homo sapiens]; 0.0021 mM for ethyl 2-(4-chlorophenyl)-5-hydroxy-1H-indole-3-carboxylate (recombinant 5-lipoxygenase) [Homo sapiens]; 0.0024 mM for ethyl 2-[(3-chlorophenyl)-amino]-5-hydroxy-1H-indole-3-carboxylate (5-lipoxygenase inhibited in neutrophils) [Homo sapiens]; 0.0028 mM for ethyl 2-[2-(3-chlorophenyl)ethyl]-5-hydroxy-1H-indole-3-carboxylate (5-lipoxygenase inhibited in neutrophils) [Homo sapiens]; 0.0028 mM for ethyl 2-[2-(4-chlorophenyl)ethyl]-5-hydroxy-1H-benzo[g]indole-3-carboxylate (5-lipoxygenase inhibited in neutrophils) [Homo sapiens]; 0.0028 mM for ethyl 6-biphenyl-4-yl-(3-chlorobenzyl)-5-hydroxy-1H-indole-3-carboxylate (5-lipoxygenase inhibited in neutrophils) [Homo sapiens]; 0.0033 mM for ethyl 2-(3-chlorophenyl)-5-hydroxy-1H-indole-3-carboxylate (5-lipoxygenase inhibited in neutrophils) [Homo sapiens]; 0.0034 mM for methyl 2-(benzylamino)-1H-indole-3-carboxylate (recombinant 5-lipoxygenase) [Homo sapiens]; 0.0034 mM for ethyl 5-benzoyloxy-2-(3-chlorobenzyl)-1H-benzo[g]indole-3-carboxylate (recombinant 5-lipoxygenase) [Homo sapiens]; 0.0035 mM for methyl 2-[(3-bromophenyl)amino]-1H-indole-3-carboxylate (5-lipoxygenase inhibited in neutrophils) [Homo sapiens]; 0.0035 mM for methyl 2-[(3-chlorophenyl)amino]-5-chloro-1H-indole-3-carboxylate (recombinant 5-lipoxygenase) [Homo sapiens]; 0.0039 mM for ethyl 2-[2-(4-chlorophenyl)ethyl]-5-hydroxy-1H-indole-3-carboxylate (5-lipoxygenase inhibited in neutrophils) [Homo sapiens]
IC50: 0.004 mM for methyl 2-(benzylamino)-1H-indole-3-carboxylate (5-lipoxygenase inhibited in neutrophils) [Homo sapiens]; 0.0043 mM for ethyl 2-(3-chlorobenzyl)-5-hydroxy-1H-pyrrolo[2,3-f]quinoline-3-carboxylate (5-lipoxygenase inhibited in neutrophils) [Homo sapiens]; 0.0048 mM for ethyl 2-(3-chlorophenyl)-5-hydroxy-1H-indole-3-carboxylate (recombinant 5-lipoxygenase) [Homo sapiens]; 0.0055 mM for methyl 2-[(3-chlorophenyl)amino]-5-chloro-1H-indole-3-carboxylate (5-lipoxygenase inhibited in neutrophils) [Homo sapiens]; 0.0055 mM for ethyl 5-hydroxy-2-phenylethyl-1H-indole-3-carboxylate (5-lipoxygenase inhibited in neutrophils) [Homo sapiens]; 0.0057 mM for ethyl 2-(3-chlorobenzyl)-5-hydroxy-6-phenyl-1H-indole-3-carboxylate (5-lipoxygenase inhibited in neutrophils) [Homo sapiens]; 0.0065 mM for methyl 2-[(3-chlorophenyl)amino]-1H-indole-3-carboxylate (5-lipoxygenase inhibited in neutrophils) [Homo sapiens]; 0.0069 mM for methyl 2-(diallylamino)-1H-indole-3-carboxylate (recombinant 5-lipoxygenase) [Homo sapiens]; 0.007 mM for ethyl 2-(3-chlorobenzyl)-7,8-dimethoxy-5-hydroxy-1H-benzo[g]indole-3-carboxylate (5-lipoxygenase inhibited in neutrophils) [Homo sapiens]; 0.0072 mM for methyl 2-[(4-chlorophenyl)amino]-1H-indole-3-carboxylate (5-lipoxygenase inhibited in neutrophils) [Homo sapiens]; 0.0073 mM for ethyl 5-hydroxy-2-phenylethyl-1H-indole-3-carboxylate (recombinant 5-lipoxygenase) [Homo sapiens]; 0.0079 mM for methyl 2-[(3-fluorophenyl)amino]-1H-indole-3-carboxylate (5-lipoxygenase inhibited in neutrophils) [Homo sapiens]; 0.0081 mM for methyl 2-[(3-chlorophenyl)amino]-1H-indole-3-carboxylate (recombinant 5-lipoxygenase) [Homo sapiens]; 0.0083 mM for methyl 2-[(3-bromophenyl)amino]-1H-indole-3-carboxylate (recombinant 5-lipoxygenase) [Homo sapiens]; 0.0098 mM for methyl 2-[(2-chlorophenyl)amino]-1H-indole-3-carboxylate (5-lipoxygenase inhibited in neutrophils) [Homo sapiens]; 0.0098 mM for methyl 2-[(4-chlorophenyl)amino]-1H-indole-3-carboxylate (recombinant 5-lipoxygenase) [Homo sapiens]; 0.01 mM for ethyl 5-benzoyloxy-2-(3-chlorobenzyl)-1H-benzo[g]indole-3-carboxylate (5-lipoxygenase inhibited in neutrophils) [Homo sapiens]; 0.01 mM for ethyl 2-(3-chlorobenzyl)-7,8-dimethoxy-5-hydroxy-1H-benzo[g]indole-3-carboxylate (recombinant 5-lipoxygenase) [Homo sapiens]; 0.01 mM for ethyl 2-(3-chlorobenzyl)-5-methoxy-1-methyl-1H-benzo[g]-indole-3-carboxylate (recombinant 5-lipoxygenase) [Homo sapiens]; 0.0102 mM for methyl 2-[(2-chlorophenyl)amino]-1H-indole-3-carboxylate (recombinant 5-lipoxygenase) [Homo sapiens]; 0.0125 mM for methyl 2-(diallylamino)-1H-indole-3-carboxylate (5-lipoxygenase inhibited in neutrophils) [Homo sapiens]; 0.0134 mM for methyl 2-[(3-fluorophenyl)amino]-1H-indole-3-carboxylate (recombinant 5-lipoxygenase) [Homo sapiens]; 0.03 mM for methyl 2-(allylamino)-1H-indole-3-carboxylate (5-lipoxygenase inhibited in neutrophils) [Homo sapiens]; 0.03 mM for ethyl 2-(3-chlorobenzyl)-5-methoxy-1-methyl-1H-benzo[g]-indole-3-carboxylate (5-lipoxygenase inhibited in neutrophils) [Homo sapiens]; 0.03 mM for ethyl 2-(3-chlorobenzyl)-5-phenyl-1H-benzo[g]indole-3-carboxylate (5-lipoxygenase inhibited in neutrophils) [Homo sapiens]; 0.03 mM for methyl 2-(allylamino)-1H-indole-3-carboxylate (recombinant 5-lipoxygenase) [Homo sapiens]; 0.03 mM for ethyl 2-(3-chlorobenzyl)-5-phenyl-1H-benzo[g]indole-3-carboxylate (recombinant 5-lipoxygenase) [Homo sapiens]
Source tissue: blood [Homo sapiens]; neutrophil [Homo sapiens]
Cloning: expressed in Escherichia coli [Homo sapiens]
Application: drug development (due to their high potency against 5-lipoxygenase and the marked efficacy in biological systems, benzo[g]indole-3-carboxylates may have potential as anti-inflammatory therapeutics) [Homo sapiens, Rattus norvegicus]

Liedtke, A.J.; Keck, P.R.; Lehmann, F.; Koeberle, A.; Werz, O.; Laufer, S.A. Arylpyrrolizines as inhibitors of microsomal prostaglandin E2 synthase-1 (mPGES-1) or as dual inhibitors of mPGES-1 and 5-lipoxygenase (5-LOX) (2009), J. Med. Chem., 52, 4968-4972.
Organisms: Homo sapiens
Activators (+): stimulated with Ca-ionophore A 23187
Inhibitors (-): 2-(2,2-dimethyl-6-(4-nitrophenyl)-7-phenyl-2,3-dihydro-1H-pyrrolizin-5-yl)acetic acid; 2-(2,2-dimethyl-7-phenyl-6-(4-(trifluoromethyl)phenyl)-2,3-dihydro-1H-pyrrolizin-5-yl)acetic acid; 2-(6-(4-chlorophenyl)-2,2-dimethyl-7-phenyl-2,3-dihydro-1H-pyrrolizin-5-yl)-N-(methylsulfonyl)acetamide; 2-(6-(4-chlorophenyl)-2,2-dimethyl-7-phenyl-2,3-dihydro-1H-pyrrolizin-5-yl)-N-(phenylsulfonyl)acetamide; 2-(6-(4-chlorophenyl)-2,2-dimethyl-7-phenyl-2,3-dihydro-1H-pyrrolizin-5-yl)-N-tosylacetamide; 2-(6-(4-chlorophenyl)-2,2-dimethyl-7-phenyl-2,3-dihydro-1Hpyrrolizin-5-yl)-N-tosylpropanamide; 2-(6-(4-chlorophenyl)-7-phenyl-2,3-dihydro-1H-pyrrolizin-5-yl)acetic acid; 2-(6-(4-tert-butylphenyl)-2,2-dimethyl-7-phenyl-2,3-dihydro-1H-pyrrolizin-5-yl)acetic acid; 2-[6-(4-chlorophenyl)-2,2-dimethyl-7-phenyl-2,3-dihydro-1H-pyrrolizin-5-yl]acetic acid; 3-(6-(4-chlorphenyl)-2,2-dimethyl-7-phenyl-2,3-dihydro-1H-pyrrolizin-5-yl)propionic acid; MK-886
IC50: 0.00018 mM for 2-[6-(4-chlorophenyl)-2,2-dimethyl-7-phenyl-2,3-dihydro-1H-pyrrolizin-5-yl]acetic acid; 0.00018 mM for 2-(6-(4-tert-butylphenyl)-2,2-dimethyl-7-phenyl-2,3-dihydro-1H-pyrrolizin-5-yl)acetic acid; 0.00023 mM for 2-(6-(4-chlorophenyl)-2,2-dimethyl-7-phenyl-2,3-dihydro-1H-pyrrolizin-5-yl)-N-(methylsulfonyl)acetamide; 0.00025 mM for 2-(6-(4-chlorophenyl)-2,2-dimethyl-7-phenyl-2,3-dihydro-1H-pyrrolizin-5-yl)-N-(phenylsulfonyl)acetamide; 0.00026 mM for 2-(6-(4-chlorophenyl)-2,2-dimethyl-7-phenyl-2,3-dihydro-1H-pyrrolizin-5-yl)-N-tosylacetamide; 0.00031 mM for 2-(2,2-dimethyl-7-phenyl-6-(4-(trifluoromethyl)phenyl)-2,3-dihydro-1H-pyrrolizin-5-yl)acetic acid; 0.0015 mM for 2-(2,2-dimethyl-6-(4-nitrophenyl)-7-phenyl-2,3-dihydro-1H-pyrrolizin-5-yl)acetic acid; 0.0016 mM for 2-(6-(4-chlorophenyl)-7-phenyl-2,3-dihydro-1H-pyrrolizin-5-yl)acetic acid
Source tissue: blood; polymorphonuclear leukocyte

Knaup, B.; Oehme, A.; Valotis, A.; Schreier, P. Anthocyanins as lipoxygenase inhibitors (2009), Mol. Nutr. Food Res., 53, 617-624.
Organisms: Homo sapiens
Substrates and products: arachidonate + O2 -> (6E,8Z,11Z,14Z)-(5S)-5-hydroperoxyicosa-6,8,11,14-tetraenoate
Inhibitors (-): delphinidin 3-O-galactoside (from Vaccinium myrtillus berries, strong inhibitor, in a concentration-dependent manner); delphinidin 3-O-glucoside (from Vaccinium myrtillus berries, strong inhibitor, in a concentration-dependent manner)
IC50: 0.00215 mM for delphinidin 3-O-glucoside; 0.0069 mM for delphinidin 3-O-galactoside
Source tissue: granulocyte; neutrophil
Application: medicine (powerful inhibitory properties of anthocyanins (delphinidin glycosides) towards lipoxygenases in relation to their currently known availability in human metabolism may in vivo prevent inflammatory diseases)

Leifert, W.; Abeywardena, M. Grape seed and red wine polyphenol extracts inhibit cellular cholesterol uptake, cell proliferation, and 5-lipoxygenase activity (2008), Nutr. Res., 28, 729-737.
Organisms: Glycine max
Substrates and products: arachidonate + O2 -> (6E,8Z,11Z,14Z)-(5S)-5-hydroperoxyicosa-6,8,11,14-tetraenoate (higher affinity of arachidonate than linoleic acid for the ferrous form of lipoxygenase-1. Hydrogen abstraction step displays high kinetic isotope effects on kcat due to tunneling contributions. Lack of solvent-dependent rate-limiting steps at lower temperatures with arachidonate as substrate); linoleic acid + O2 -> ? (lower affinity of linoleic acid than arachidonic acid for the ferrous form of lipoxygenase-1. Hydrogen abstraction step displays high kinetic isotope effects on kcat due to tunneling contributions)
Metals and ions: Fe2+ (ferrous form of LO-1)
KM: 0.015 mM for arachidonic acid; 0.039 mM for linoleic acid
kcat/KM: 31000 mM-1 s-1 for arachidonic acid (at 25°C)

Chen, S.H.; Fahmi, H.; Shi, Q.; Benderdour, M. Regulation of microsomal prostaglandin E2 synthase-1 and 5-lipoxygenase-activating protein/5-lipoxygenase by 4-hydroxynonenal in human osteoarthritic chondrocytes (2010), Arthritis Res. Ther., 12, R21.
Organisms: Homo sapiens
Activators (+): 5-lipoxygenase-activating protein (functional 5-LOX requires binding to 5-lipoxygenase-activating protein which helps 5-LOX binding to arachidonic acid at the nuclear membrane and enhances the efficiency of leukotriene synthesis)
Expression: up-regulated (0.01 mM hydroxynonenal induces 5-LOX promoter activity significantly by 310% and 580% after 48 and 72 h of incubation, respectively. The addition of anti-transforming growth factor-beta1 antibody reduces hydroxynonenal-induced 5-LOX expression by 40%)
Localisation: nuclear membrane
Source tissue: chondrocyte (osteoarthritic chondrocyte)

Choi, J.H.; Jeon, H.J.; Park, J.G.; Sonn, S.K.; Lee, M.R.; Lee, M.N.; You, H.J.; Kim, G.Y.; Kim, J.H.; Lee, M.H.; Kwon, O.S.; Nam, K.H.; Kim, H.C.; Jeong, T.S.; Lee, W.S.; Oh, G.T. Anti-atherogenic effect of BHB-TZD having inhibitory activities on cyclooxygenase and 5-lipoxygenase in hyperlipidemic mice (2010), Atherosclerosis, 212, 146-152.
Organisms: Mus musculus
Inhibitors (-): 5-(3,5-di-tert-butyl-4-hydroxybenzylidene)thiazolidin-2,4-dione (effective inhibitor of 5-LOX in vivo); licofelone
Function: physiological function (5-lipoxygenase plays a pivotal role in atherogenesis and is involved in plaque stability)

Radmark, O.; Samuelsson, B. Regulation of the activity of 5-lipoxygenase, a key enzyme in leukotriene biosynthesis (2010), Biochem. Biophys. Res. Commun., 396, 105-110.
Organisms: Homo sapiens
Natural substrates and products: (5Z,8Z,10E,12S,14Z)-12-hydroxyicosa-5,8,10,14-tetraenoic acid + O2 -> ?; (6E,8Z,11Z,14Z)-(5S)-5-hydroperoxyeicosa-6,8,11,14-tetraenoate -> leukotriene A4 + H2O (efficient LTA4 formation of 5LO requires both phosphatidyl choline and coactosin-like protein); arachidonate + O2 -> (6E,8Z,11Z,14Z)-(5S)-hydroperoxyicosa-6,8,11,14-tetraenoate
Metals and ions: Ca2+ (Ca2+ is required for 5LO activity, the enzyme contains two Ca2+, full activation is reached at 0.004-0.01 mM Ca2+); Fe (the iron acts as electron acceptor and donor, during hydrogen abstraction and peroxide formation)
Activators (+): 5-lipoxygenase activating protein (5-lipoxygenase activating protein is crucial for conversion of endogenous substrate by 5LO 5-lipoxygenase activating protein also stimulates the utilization of exogenous arachidonic acid, and greatly (190fold) stimulates utilization of (5Z,8Z,10E,12S,14Z)-12-hydroxyicosa-5,8,10,14-tetraenoic acid)
Inhibitors (-): hyperforin; MK-886
Function: metabolism (5-lipoxygenase is a key enzyme in leukotriene biosynthesis)
Localisation: cytosol (in resting cells, 5LO resides either in the cytosol (e.g. in neutrophils, eosinophils, peritoneal macrophages) or in a nuclear soluble compartment associated with chromatin (e.g. in alveolar macrophages, Langerhans cells, basophilic leukemia cells)); nucleus (in activated cells)
Source tissue: B-lymphocyte; dendritic cell; eosinophil; foam cell (foam cell of human atherosclerotic tissue); macrophage; mast cell; monocyte; neutrophil; reticulocyte
Post-translational modification: phosphoprotein (5LO can be phosphorylated at three residues: Ser-271 (by MAP-KAP kinases), Ser-663 (by ERK2), and Ser-523 (by protein kinase A catalytic subunit))

Esser, J.; Rakonjac, M.; Hofmann, B.; Fischer, L.; Provost, P.; Schneider, G.; Steinhilber, D.; Samuelsson, B.; Radmark, O. Coactosin-like protein functions as a stabilizing chaperone for 5-lipoxygenase: Role of tryptophan 102 (2010), Biochem. J., 425, 265-274.
Organisms: Homo sapiens
Substrates and products: (6E,8Z,11Z,14Z)-(5S)-5-hydroperoxyeicosa-6,8,11,14-tetraenoate -> leukotriene A4 + H2O; arachidonate + O2 -> (6E,8Z,11Z,14Z)-(5S)-hydroperoxyicosa-6,8,11,14-tetraenoate
Metals and ions: Ca2+ (activates)
Activators (+): coactosin-like protein (binds 5-LO and promotes leukotriene formation, coactosin-like protein prevents heat-inactivation of 5-LO); phosphatidylcholine
Localisation: nucleus (5-LO associates with a nuclear fraction only when differentiated cells are primed with phorbol ester and stimulated with ionophore)
Source tissue: Mono-Mac-6 cell
Variants: W102A (the mutation prevents interaction with coactosin-like protein, the mutant shows barely detectable dioxygenase activity); W13A (the mutation upregulates leukotriene production, the enzyme activity of the mutant 5-LO at low concentrations of phosphatidylcholine (0.005 mg/ml) and arachidonic acid (0.02 mM) is reduced compared to the wild type enzyme); W75A (the mutation upregulates leukotriene production, the enzyme activity of the mutant 5-LO at low concentrations of phosphatidylcholine (0.005 mg/ml) and arachidonic acid (0.02 mM) is reduced compared to the wild type enzyme)
Stability: coactosin-like protein functions as a stabilizing chaperone for 5-lipoxygenase (preventing non-turnover inactivation)
Cloning: expressed in Escherichia coli BL21 and MV1190 cells

Katryniok, C.; Schnur, N.; Gillis, A.; von Knethen, A.; Sorg, B.; Looijenga, L.; Radmark, O.; Steinhilber, D. Role of DNA methylation and methyl-DNA binding proteins in the repression of 5-lipoxygenase promoter activity (2010), Biochim. Biophys. Acta, 1801, 49-57.
Organisms: Homo sapiens
Expression: up-regulated (methyl-DNA binding proteins MBD1, MBD2 and MeCP2 downregulate 5-LO mRNA expression in U-937 cells)
Source tissue: HL-60 cell; Mono-Mac-6 cell (highest expression); U-937 cell

Aparoy, P.; Kumar Reddy, K.; Kalangi, S.K.; Chandramohan Reddy, T.; Reddanna, P. Pharmacophore modeling and virtual screening for designing potential 5-lipoxygenase inhibitors (2010), Bioorg. Med. Chem. Lett., 20, 1013-1018.
Organisms: Solanum tuberosum
Inhibitors (-): (2E)-3-(3,4-dihydroxyphenyl)-1-(2,4-dimethoxyphenyl)prop-2-en-1-one; (2Z)-2-[4-(acetylamino)phenyl]-3-[4-(methylsulfonyl)phenyl]prop-2-enoic acid; 1-(3-hydroxyphenyl)-3-[4-(methylsulfonyl)phenyl]prop-2-yn-1-one; 1-(4-chlorobenzyl)-2-[2,2-dimethyl-3-(1H-tetrazol-5-yl)propyl]-4-methyl-6-[2-(5-phenylpyridin-2-yl)ethyl]-2,2a,4,5-tetrahydro-1H-thiopyrano[2,3,4-cd]indole; 1-(7-tert-butyl-3,3-dimethyl-2,3-dihydro-1-benzofuran-5-yl)butan-1-one; 1-(8-tert-butyl-4,4-dimethyl-3,4-dihydro-2H-chromen-6-yl)-4-cyclopropylbutan-1-one; 1-(difluoromethyl)-5-[[2-(methylsulfonyl)phenyl]ethynyl]pyridin-2(1H)-one; 2-[(1-hydroxy-6-oxo-1,6-dihydropyridin-3-yl)ethynyl]benzenesulfonamide; 3-[[3-fluoro-5-(4-methoxytetrahydro-2H-pyran-4-yl)phenoxy]methyl]-1-[4-(methylsulfonyl)phenyl]-5-phenyl-1H-pyrazole; 4-(furan-3-yl)-7-[[6-(4-hydroxytetrahydro-2H-pyran-4-yl)pyridin-2-yl]methoxy]naphthalene-2-carbonitrile; 4-methoxy-4-[3-(naphthalen-2-ylmethoxy)phenyl]tetrahydro-2H-pyran; 4-[1-(4-chlorobenzyl)-4-methyl-6-[(5-phenylpyridin-2-yl)methoxy]-2,2a,4,5-tetrahydro-1H-thiopyrano[2,3,4-cd]indol-2-yl]-3,3-dimethyl-N-(methylsulfonyl)butanamide; 4-[5-(1H-indol-3-yl)-3-(trifluoromethyl)-4,5-dihydro-1H-pyrazol-1-yl]benzenesulfonamide; 4-[5-(4-methylphenyl)-3-(trifluoromethyl)-1H-pyrazol-1-yl]benzenesulfonamide; 5-(2-[[3-(trifluoromethyl)phenyl]amino]phenyl)-1,3,4-oxadiazole-2(3H)-thione; 5-(7-tert-butyl-3,3-dimethyl-2,3-dihydro-1-benzofuran-5-yl)-5-oxopentanenitrile; 6-[[3-fluoro-5-(4-methoxytetrahydro-2H-pyran-4-yl)phenoxy]methyl]-1-methylquinolin-2(1H)-one; 7-(4-methylphenyl)-6-[4-(methylsulfonyl)phenyl]-2,3-dihydro-1H-pyrrolizine; 7-tert-butyl-N-ethyl-N,3,3-trimethyl-2,3-dihydro-1-benzofuran-5-carboxamide; 7-[[3-(4-methoxytetrahydro-2H-pyran-4-yl)benzyl]oxy]-4-phenylnaphtho[2,3-c]furan-1(3H)-one; 7-[[3-fluoro-5-(3-hydroxy-6,8-dioxabicyclo[3.2.1]oct-3-yl)phenoxy]methyl]-4-(furan-3-yl)quinoline-2-carbonitrile; N-[2-(cyclohexyloxy)-4-nitrophenyl]methanesulfonamide; N-[5-(4-fluorophenoxy)thiophen-2-yl]methanesulfonamide; [2-[(1S,8aR)-2-formyl-5,5,8a-trimethyldecahydronaphthalen-1-yl]ethylidene]propanedial
IC50: 0.000003 mM for 3-[[3-fluoro-5-(4-methoxytetrahydro-2H-pyran-4-yl)phenoxy]methyl]-1-[4-(methylsulfonyl)phenyl]-5-phenyl-1H-pyrazole (in 100 mM phosphate buffer, pH 6.3, 25°C); 0.00001 mM for 4-methoxy-4-[3-(naphthalen-2-ylmethoxy)phenyl]tetrahydro-2H-pyran (in 100 mM phosphate buffer, pH 6.3, 25°C); 0.000014 mM for 7-[[3-(4-methoxytetrahydro-2H-pyran-4-yl)benzyl]oxy]-4-phenylnaphtho[2,3-c]furan-1(3H)-one (in 100 mM phosphate buffer, pH 6.3, 25°C); 0.000015 mM for 4-(furan-3-yl)-7-[[6-(4-hydroxytetrahydro-2H-pyran-4-yl)pyridin-2-yl]methoxy]naphthalene-2-carbonitrile (in 100 mM phosphate buffer, pH 6.3, 25°C); 0.000016 mM for 1-(4-chlorobenzyl)-2-[2,2-dimethyl-3-(1H-tetrazol-5-yl)propyl]-4-methyl-6-[2-(5-phenylpyridin-2-yl)ethyl]-2,2a,4,5-tetrahydro-1H-thiopyrano[2,3,4-cd]indole (in 100 mM phosphate buffer, pH 6.3, 25°C); 0.000027 mM for 7-[[3-fluoro-5-(3-hydroxy-6,8-dioxabicyclo[3.2.1]oct-3-yl)phenoxy]methyl]-4-(furan-3-yl)quinoline-2-carbonitrile (in 100 mM phosphate buffer, pH 6.3, 25°C); 0.000036 mM for 4-[1-(4-chlorobenzyl)-4-methyl-6-[(5-phenylpyridin-2-yl)methoxy]-2,2a,4,5-tetrahydro-1H-thiopyrano[2,3,4-cd]indol-2-yl]-3,3-dimethyl-N-(methylsulfonyl)butanamide (in 100 mM phosphate buffer, pH 6.3, 25°C); 0.00004 mM for (2E)-3-(3,4-dihydroxyphenyl)-1-(2,4-dimethoxyphenyl)prop-2-en-1-one (in 100 mM phosphate buffer, pH 6.3, 25°C); 0.00011 mM for (2Z)-2-[4-(acetylamino)phenyl]-3-[4-(methylsulfonyl)phenyl]prop-2-enoic acid (in 100 mM phosphate buffer, pH 6.3, 25°C); 0.00013 mM for N-[5-(4-fluorophenoxy)thiophen-2-yl]methanesulfonamide (in 100 mM phosphate buffer, pH 6.3, 25°C); 0.0003 mM for 1-(3-hydroxyphenyl)-3-[4-(methylsulfonyl)phenyl]prop-2-yn-1-one (in 100 mM phosphate buffer, pH 6.3, 25°C); 0.00033 mM for 6-[[3-fluoro-5-(4-methoxytetrahydro-2H-pyran-4-yl)phenoxy]methyl]-1-methylquinolin-2(1H)-one (in 100 mM phosphate buffer, pH 6.3, 25°C); 0.00077 mM for 5-(2-[[3-(trifluoromethyl)phenyl]amino]phenyl)-1,3,4-oxadiazole-2(3H)-thione (in 100 mM phosphate buffer, pH 6.3, 25°C); 0.0034 mM for 1-(difluoromethyl)-5-[[2-(methylsulfonyl)phenyl]ethynyl]pyridin-2(1H)-one (in 100 mM phosphate buffer, pH 6.3, 25°C); 0.006 mM for 5-(7-tert-butyl-3,3-dimethyl-2,3-dihydro-1-benzofuran-5-yl)-5-oxopentanenitrile (in 100 mM phosphate buffer, pH 6.3, 25°C); 0.0075 mM for [2-[(1S,8aR)-2-formyl-5,5,8a-trimethyldecahydronaphthalen-1-yl]ethylidene]propanedial (in 100 mM phosphate buffer, pH 6.3, 25°C); 0.008 mM for 1-(8-tert-butyl-4,4-dimethyl-3,4-dihydro-2H-chromen-6-yl)-4-cyclopropylbutan-1-one (in 100 mM phosphate buffer, pH 6.3, 25°C); 0.0085 mM for 1-(7-tert-butyl-3,3-dimethyl-2,3-dihydro-1-benzofuran-5-yl)butan-1-one (in 100 mM phosphate buffer, pH 6.3, 25°C); 0.01 mM for N-[2-(cyclohexyloxy)-4-nitrophenyl]methanesulfonamide (in 100 mM phosphate buffer, pH 6.3, 25°C); 0.01 mM for 4-[5-(4-methylphenyl)-3-(trifluoromethyl)-1H-pyrazol-1-yl]benzenesulfonamide (in 100 mM phosphate buffer, pH 6.3, 25°C); 0.01 mM for 2-[(1-hydroxy-6-oxo-1,6-dihydropyridin-3-yl)ethynyl]benzenesulfonamide (in 100 mM phosphate buffer, pH 6.3, 25°C); 0.01 mM for 7-(4-methylphenyl)-6-[4-(methylsulfonyl)phenyl]-2,3-dihydro-1H-pyrrolizine (in 100 mM phosphate buffer, pH 6.3, 25°C); 0.022 mM for 7-tert-butyl-N-ethyl-N,3,3-trimethyl-2,3-dihydro-1-benzofuran-5-carboxamide (in 100 mM phosphate buffer, pH 6.3, 25°C); 0.041 mM for 4-[5-(1H-indol-3-yl)-3-(trifluoromethyl)-4,5-dihydro-1H-pyrazol-1-yl]benzenesulfonamide (in 100 mM phosphate buffer, pH 6.3, 25°C)
Source tissue: tuber

Enzyme: EC 1.13.11.34: arachidonate 5-lipoxygenase.
Chowdhury 2009, Names used: 5-lipoxygenase; 5-LOX
Karg 2009, Names used: 5-lipoxygenase [Homo sapiens, Rattus norvegicus]; 5-LO [Homo sapiens, Rattus norvegicus]
Liedtke 2009, Names used: 5-lipoxygenase; 5-LOX
Knaup 2009, Names used: 5-lipoxygenase
Leifert 2008, Names used: lipoxygenase-1; LO-1
Chen 2010, Names used: 5-lipoxygenase; 5-LOX
Choi 2010, Names used: 5-lipoxygenase; 5-LOX
Radmark 2010a, Names used: 5-lipoxygenase; 5LO; LTA4 synthase
Esser 2010, Names used: 5-lipoxygenase; 5-LO
Katryniok 2010, Names used: 5-lipoxygenase; 5-LO
Aparoy 2010, Names used: 5-lipoxygenase; 5-LOX